MNXR169187: reaction in the MetaNetX namespace

Reaction: GDP (MNXM1103285) + a neolactoside IV(2)-alpha-Fuc-nLc4Cer(d18:1(4E)) (MNXM1104482) = GDP-beta-L-fucose (MNXM1364176) + a neolactoside nLc4Cer(d18:1(4E)) (MNXM729627)
Not balanced or not checked.
Compounds:
- GDP (MNXM1103285; chebi:58189), C10H12N5O11P2, charge -3, SMILES NC1=NC2=C(N=CN2[C@@H]2O[C@H](COP(=O)([O-])OP(=O)([O-])[O-])[C@@H](O)[C@H]2O)C(=O)N1
- a neolactoside IV(2)-alpha-Fuc-nLc4Cer(d18:1(4E)) (MNXM1104482; chebi:28691), C51H89N2O27*, charge 0, SMILES [*]C(=O)N[C@@H](CO[C@@H]1O[C@H](CO)[C@@H](O[C@@H]2O[C@H](CO)[C@H](O)[C@H](O[C@@H]3O[C@H](CO)[C@@H](O[C@@H]4O[C@H](CO)[C@H](O)[C@H](O)[C@H]4O[C@@H]4O[C@@H](C)[C@@H](O)[C@@H](O)[C@@H]4O)[C@H](O)[C@H]3NC(C)=O)[C@H]2O)[C@H](O)[C@H]1O)[C@H](O)/C=C/CCCCCCCCCCCCC
- GDP-beta-L-fucose (MNXM1364176; chebi:57273), C16H23N5O15P2, charge -2, SMILES C[C@@H]1O[C@H](OP(=O)([O-])OP(=O)([O-])OC[C@H]2O[C@@H](N3C=NC4=C3N=C(N)NC4=O)[C@H](O)[C@@H]2O)[C@@H](O)[C@H](O)[C@@H]1O
- a neolactoside nLc4Cer(d18:1(4E)) (MNXM729627; chebi:17006), C45H79N2O23*, charge 0, SMILES [*]C(=O)N[C@@H](CO[C@@H]1O[C@H](CO)[C@@H](O[C@@H]2O[C@H](CO)[C@H](O)[C@H](O[C@@H]3O[C@H](CO)[C@@H](O[C@@H]4O[C@H](CO)[C@H](O)[C@H](O)[C@H]4O)[C@H](O)[C@H]3NC(C)=O)[C@H]2O)[C@H](O)[C@H]1O)[C@H](O)/C=C/CCCCCCCCCCCCC

The same reaction in each source database:
- Rhea 48304: a neolactoside nLc4Cer(d18:1(4E)) + GDP-beta-L-fucose = a neolactoside IV(2)-alpha-Fuc-nLc4Cer(d18:1(4E)) + GDP + H(+)
